Pathway figure: A representation of a metabolic pathway as depicted in textbooks
Paper: Current Understanding of the Formation and Adaptation of Metabolic Systems Based on Network Theory. Kazuhiro Takemoto. Metabolites. 2012 Sep;2(3):429-457. PMC3901219, F1

Caption: (a) A representation of a metabolic pathway as depicted in textbooks. (b) A representation using bipartite graphs. Examples of substrate–product networks based on chemical equations (c), based on chemical equations in which ubiquitous metabolites such as ATP and ADP are removed (d), and based on atomic traces (e). The solid and dashed lines represent the traces based on carbon and phosphorus atoms, respectively.
